ITGB3 (Homo sapiens): relations recorded in PhosphoSitePlus

ITGB3 has its phosphorylation controlled by AKT1 [PMID 10896934, 17052767, 18578522, 25850435]; PDPK1 [PMID 10896934, 17052767, 18578522, 25850435]; SRC [PMID 8631894, 10330414, 11723131, 12359711, 14996908, 15695822 and 25 more].
ITGB3 has its state changed by SRC [PMID 8631894, 10330414, 11723131, 12359711, 14996908, 15695822 and 25 more].